Automatic matches of the figure's words to Homo sapiens gene names (unchecked): CDK4, CCND1, MYC, DMP1, MDM2

Caption: The novel Jun-Dmp1 pathway. Dmp1 is a key molecule linking Ras-Raf-MEK-ERK oncogenic signaling and the Arf-Mdm2-p53 tumor suppressor pathway. The pathway mediated by Dmp1 directly links oncogenic Ras-Raf signaling and p19Arf through activation of c-Jun/JunB proteins. Oncogenic Ras activates both the Jun-Dmp1 pathway and the classical cyclin D1/Cdk4-Rb-E2F pathway to activate Arf gene expression to achieve premature senescence. Since the Ras-Raf pathway activates the Mdm2 promoter as well, the levels of p53 are delicately regulated by the activity of the Dmp1-Arf and AP-1/Ets-Mdm2 pathways.
Paper: Ras-Raf-Arf Signaling Critically Depends on the Dmp1 Transcription Factor. Ramesh Sreeramaneni, et al. Mol Cell Biol. 2005 Jan;25(1):220-232. PMC538777, F7
Pathway figure: Novel Jun-Dmp1 pathway
